References for The Pmf-dissipating Cannabalism Toxin SdpC (SdpC) Family (TC 9.B.139)

Kobayashi, K. and Y. Ikemoto. (2019). Biofilm-associated toxin and extracellular protease cooperatively suppress competitors in Bacillus subtilis biofilms. PLoS Genet 15: e1008232.
Lamsa, A., W.T. Liu, P.C. Dorrestein, and K. Pogliano. (2012). The Bacillus subtilis cannibalism toxin SDP collapses the proton motive force and induces autolysis. Mol. Microbiol. 84: 486-500.